Molecular events occurring in Alzheimer’s Disease (AD) following locus coeruleus (LC) norepinephrine (NE) loss and autophagy impairment
The Neuroanatomy of the Reticular Nucleus Locus Coeruleus in Alzheimer’s Disease. Filippo S. Giorgi, et al. Front Neuroanat. 2017;11:80. PMC5610679, F1

Molecular events occurring in Alzheimer’s Disease (AD) following locus coeruleus (LC) norepinephrine (NE) loss and autophagy impairment. At LC pre-synaptic terminal. Decreased expression of β2-adrenergic receptors in the pre-synaptic terminal leads to autophagy suppression. Oxidative stress, NE decrease and IP3 all contribute to endoplasmic reticulum stress and impairment of proteins processing, folding and trafficking in the trans-Golgi network. Aβ oligomers seeds, deriving from an amyloidogenic cleavage of APP, as well as Tau protein, are engulfed into vesicles and released into the axo-somatic synaptic cleft. At post-synaptic cortical neuron. (1) Aβ and Tau seeds are spread into the synaptic cleft and internalized into the cell body of the cortical neuron. (2) The loss of β2-adrenergic receptors (β2R) stimulation decreases autophagy. Thus the lack of NE, cannot exert its protective effect in the cell, it drives a cascade of detrimental intracellular effects instead. (3,4) Ca2+ entry into the cell, increase of cAMP levels, activation of PKA and PI3K/AKT/mTOR pathway lead to a further inhibition of autophagy. (A–G) PKA hyper-phosphorylates Tau protein (A) which leads to microtubules disgregation (B) and to the formation of neurofibrillary tangles (NFTs). (C) These effects translate into mitochondrial damage (D), Golgi fragmentation due to the inactivation of associated binding proteins (E) and ER stress (F). These events disrupt the Unfolded Protein Response (UPR) which does not provide for a proper intracellular trafficking, processing and sorting of misfolded Aβ, leading to further increase of harmful oligomers into the cell (G). Misfolded proteins are internalized into the endosomal compartment but autophagy impairment does not allow their removal and fosters trans-synaptic propagations.

Candidate Homo sapiens genes, from OCR of the figure and alias matching: APP, MTOR, FER
Candidate Mus musculus genes, from OCR of the figure and alias matching: App, Mtor, tor, Fer
